Automatic matches of the figure's words to Homo sapiens gene names (unchecked): GAPDH, G6PD, PRX

Caption: Metabolic regulation of pulmonary vascular redox signaling. The redox status of cytosolic NADH generated primarily by the GAPDH in glycolysis and cytosolic NADPH redox derived from PPP by G6PD influence the signaling mechanisms by providing NAD(P)H as substrate to Nox and promote ROS generation, production of H2O2 from Nox and mitochondria by SOD. Glutathione (GSH) and thioredoxin (Trx) are oxidized to GSSG and Trx-S2, respectively, and are regenerated in a redox cycle by the NADPH-dependent enzymes GR or TR. Some of the signaling mechanisms regulating pulmonary vascular function, interactions by these metabolic redox control systems, including cGMP signaling, potassium (Kv) channels, and processes controlled by NADP(H) redox that coordinate the lowering of cytosolic calcium (Ca2+), are included. Several metabolic interactions such as favoring glycolysis, inhibition of TCA, activation of PPP, signaling mechanisms activating Nox enzymes, depletion of SOD that are potentially regulated during the pathophysiology of PH are also shown in the model. COX, cyclo-oxygenase; ETC, electron transport chain; G6PD, glucose-6-phosphate dehydrogenase; GAPDH, glyceraldehyde-3-phosphate dehydrogenase; GPx, glutathione peroxidase; GR, glutathione reductase; H2O2, hydrogen peroxide; Lac, lactate; LDH, lactate dehydrogenase; NO, nitric oxide; Nox, NADPH oxidase; ONOO, peroxynitrite; PG, prostaglandin; PH, pulmonary hypertension; PKG, protein kinase G; PPP, pentose phosphate pathway; Prx, peroxiredoxin; Pyr, pyruvate; ROS, reactive oxygen species; sGC, soluble guanylate cyclase; SOD, superoxide dismutase; TCA, tricarboxylic acid; TR, thioredoxin reductase.
Paper: Metabolism and Redox in Pulmonary Vascular Physiology and Pathophysiology. Norah Alruwaili, et al. Antioxid Redox Signal. 2019 Oct 1;31(10):752-769. PMC6708269, F1
Pathway figure: Metabolism and Redox in Pulmonary Vascular Physiology and Pathophysiology
